pyrazinoic acid
Mus musculus, Comparative Toxicogenomics Database, MeSH C005296

Interactions in context:
- pyrazinoic acid promotes the reaction [SLC22A12 protein affects the transport of Uric Acid] (PMID 14747372)
